4-acetamidobutyryl-CoA deacetylase
Rhea reaction RHEA:22928

Enzyme classification: EC 3.5.1.51, 4-acetamidobutyryl-CoA deacetylase
Equation: 4-acetamidobutanoyl-CoA + H2O = 4-aminobutanoyl-CoA + acetate
Left side:
- 4-acetamidobutanoyl-CoA [4-acetamidobutanoyl-CoA(4−)]: CHEBI:58583; formula C27H41N8O18P3S, charge -4; SMILES CC(=O)NCCCC(=O)SCCNC(=O)CCNC(=O)[C@H](O)C(C)(C)COP(=O)([O-])OP(=O)([O-])OC[C@H]1O[C@@H](n2cnc3c(N)ncnc32)[C@H](O)[C@@H]1OP(=O)([O-])[O-]
- H2O [water]: CHEBI:15377; formula H2O, charge 0; SMILES O
Right side:
- 4-aminobutanoyl-CoA [4-aminobutanoyl-CoA(3−)]: CHEBI:57352; formula C25H40N8O17P3S, charge -3; SMILES CC(C)(COP(=O)([O-])OP(=O)([O-])OC[C@H]1O[C@@H](n2cnc3c(N)ncnc32)[C@H](O)[C@@H]1OP(=O)([O-])[O-])[C@@H](O)C(=O)NCCC(=O)NCCSC(=O)CCC[NH3+]
- acetate: CHEBI:30089; formula C2H3O2, charge -1; SMILES CC(=O)[O-]
Reaction SMILES (left to right): CC(=O)NCCCC(=O)SCCNC(=O)CCNC(=O)[C@H](O)C(C)(C)COP(=O)([O-])OP(=O)([O-])OC[C@H]1O[C@@H](N2C=NC3=C2N=CN=C3N)[C@H](O)[C@@H]1OP(=O)([O-])[O-].[H]O[H]>>CC(C)(COP(=O)([O-])OP(=O)([O-])OC[C@H]1O[C@@H](N2C=NC3=C2N=CN=C3N)[C@H](O)[C@@H]1OP(=O)([O-])[O-])[C@@H](O)C(=O)NCCC(=O)NCCSC(=O)CCC[NH3+].CC(=O)[O-]
Status: approved, chemically balanced.
Gene Ontology function: GO:0047574 4-acetamidobutyryl-CoA deacetylase activity
Cross-references: MetaCyc 4-ACETAMIDOBUTYRYL-COA-DEACETYLASE-RXN; KEGG R04056

Literature: PMID:6788773
